EC 5.4.99.32: protostadienol synthase

Reaction catalysed:
- (S)-2,3-epoxysqualene = (17Z)-protosta-17(20),24-dien-3beta-ol
Comments:
- (17Z)-protosta-17(20),24-dien-3beta-ol is a precursor of the steroidal antibiotic helvolic acid.
Class: Isomerases (EC 5.-.-.-) > Intramolecular transferases (EC 5.4.-.-) > Transferring other groups (EC 5.4.99.-)
Rhea reactions: (S)-2,3-epoxysqualene = (17Z)-protosta-17(20),24-dien-3beta-ol (RHEA:30987)
Pathways recorded on its proteins:
- Mycotoxin biosynthesis (1)

Swiss-Prot proteins (4 in 4 organisms):
- Aspergillus fischeri (strain ATCC 1020 / DSM 3700 / CBS 544.65 / FGSC A1164 / JCM 1740 / NRRL 181 / WB 181) (Neosartorya fischeri): pdsA (A1CVK0)
- Aspergillus fumigatus (strain ATCC MYA-4609 / CBS 101355 / FGSC A1100 / Af293) (Neosartorya fumigata): helA (Q4WR16)
- Aspergillus fumigatus (strain CBS 144.89 / FGSC A1163 / CEA10) (Neosartorya fumigata): pdsA (B0Y5B4)
- Nannizzia gypsea (strain ATCC MYA-4604 / CBS 118893) (Arthroderma gypseum): PDSA (E4V6I8)
